Text mining of the figure suggests these Homo sapiens genes: NF1, TSC2, TSC1, RHEB, MTOR

Caption: Signalling pathways modulated by NF1. NF1 leads to decreased activity of Ras thus leading to downstream activation of the vascular growth pathway in NF1-mutated cells. mTOR, mammalian target of rapamycin; NF1, neurofibromin type 1; PDGFR, platelet-derived growth factor receptor; PI3K, phosphatidylinositol 3-kinase; Rheb, Ras homologue enriched in brain; TSC, tuberous sclerosis protein. Pointed arrowheads indicate positive regulation while blunt arrowheads indicate negative regulation.
Paper: Type 1 neurofibromatosis and pulmonary hypertension: a report of two cases and a review. Amit Malviya, et al. Heart Asia. 2012;4(1):27-30. PMC4898659, Figure 3
Pathway figure: Signalling pathways modulated by NF1
